RHEA:85167: N(6)-decanoyl-L-lysyl-[protein] + H2O = decanoate + L-lysyl-[protein]

Left side:
- N(6)-decanoyl-L-lysyl-[protein]: GENERIC:17932; reactive part N(6)-decanoyl-L-lysine residue (CHEBI:143222)
- H2O [water]: CHEBI:15377; formula H2O, charge 0; SMILES O
Right side:
- decanoate: CHEBI:27689; formula C10H19O2, charge -1; SMILES CCCCCCCCCC(=O)[O-]
- L-lysyl-[protein]: GENERIC:9752; reactive part L-lysine residue (CHEBI:29969)
Reaction SMILES (left to right): *N[C@@H](CCCCNC(=O)CCCCCCCCC)C(*)=O.[H]O[H]>>CCCCCCCCCC(=O)[O-].*N[C@@H](CCCC[NH3+])C(*)=O
Status: approved, chemically balanced.
Specific form of: N(6)-acyl-L-lysyl-[protein] + H2O = a carboxylate + L-lysyl-[protein] (RHEA:85139)

Literature: PMID:29731425
